Relations of Homo sapiens PYGM in KEGG, through Pathway Commons
The pairs below are inferred automatically from reactions and complexes. Any citations are for those, not for the pair itself.

PYGM catalyses a step that follows the step catalysed by ENTPD2; ENTPD3; NTPCR [PMID 3466902, 17291528].
PYGM catalyses a step that precedes the step catalysed by GALT.